MNXR121049: protein deglycase

Reaction: (R)-lactate + Protein-L-arginine = N(omega)-(1-hydroxy-2-oxopropyl)-L-arginine residue + H2O
Not balanced or not checked.
EC numbers: 3.5.1.124 (protein deglycase)

The same reaction in each source database:
- MetaCyc RXN-17630: an Nomega-(1-hydroxy-2-oxopropyl)-[protein]-L-arginine + H2O => a [protein]-L-arginine + (R)-lactate + H+
